12-deoxyphorbolphenylacetate-20-acetate
Homo sapiens, Comparative Toxicogenomics Database, MeSH C029705

12-deoxyphorbolphenylacetate-20-acetate affects the localization of protein:
- PRKCA, PRKCB, PRKCD, PRKD1 (PMID 9852137)

12-deoxyphorbolphenylacetate-20-acetate results in increased expression of mRNA:
- SOD2 (PMID 9852137)

Interactions in context:
- Tetradecanoylphorbol Acetate inhibits the reaction [12-deoxyphorbolphenylacetate-20-acetate results in increased expression of SOD2 mRNA] (PMID 9852137)

Effects on cell and tissue processes:
- 12-deoxyphorbolphenylacetate-20-acetate results in increased activation of protein kinase C activity, in Lung, Cell Line, Tumor (PMID 9852137)
